butenolide
Homo sapiens, Comparative Toxicogenomics Database, MeSH C004511

Butenolide results in increased activity of protein:
- NFE2L2 (PMID 30244016)

Effects on cell and tissue processes:
- butenolide results in increased cornification, in Keratinocytes, Cells, Cultured (PMID 38598786)
- butenolide affects glutathione metabolic process, in Hep G2 Cells (PMID 30244016)
- [butenolide affects glutathione metabolic process] which affects the abundance of Glutathione, in Hep G2 Cells (PMID 30244016)
- [butenolide affects glutathione metabolic process] which affects the abundance of Glutathione Disulfide, in Hep G2 Cells (PMID 30244016)
- butenolide results in increased negative regulation of cell population proliferation, in Hep G2 Cells (PMID 30244016)
- Buthionine Sulfoximine promotes the reaction [butenolide results in increased negative regulation of cell population proliferation], in Hep G2 Cells (PMID 30244016)
- butenolide affects positive regulation of cell death, in Lung, Cell Line, Tumor (PMID 23867916)
- butenolide affects positive regulation of cell death, in K562 Cells (PMID 23867916)
- butenolide results in increased positive regulation of reactive oxygen species biosynthetic process, in Hep G2 Cells (PMID 30244016)
- butenolide affects positive regulation of response to DNA damage stimulus, in K562 Cells (PMID 23867916)
- butenolide results in increased protein-glutamine gamma-glutamyltransferase activity, in HEK293 Cells (PMID 38598786)
- [Calcium co-treated with butenolide] results in increased protein-glutamine gamma-glutamyltransferase activity, in Keratinocytes, Cells, Cultured (PMID 38598786)
